Organism: Mycosarcoma maydis (Corn smut fungus) (Ustilago maydis)

Member: Elongation factor G, mitochondrial, gene MEF1, UniProt Q4P257
  Location: Mitochondrion
  Function: Mitochondrial GTPase that catalyzes the GTP-dependent ribosomal translocation step during translation elongation. During this step, the ribosome changes from the pre-translocational (PRE) to the post-translocational (POST) state as the newly formed A-site-bound peptidyl-tRNA and P-site-bound deacylated tRNA move to the P and E sites, respectively. Catalyzes the coordinated movement of the two tRNA molecules, the mRNA and conformational changes in the ribosome.
  Evidence for the pathway: by sequence model
Member: Elongation factor 3, gene TEF3, UniProt A0A0D1CLQ4, EC 3.6.4.-
  ATP + H2O = ADP + phosphate + H(+) [RHEA:13065]
  Location: Cytoplasm, cytosol
  Function: Ribosome-dependent ATPase that functions in cytoplasmic translation elongation (PubMed:39247690). Required for the ATP-dependent release of deacylated tRNA from the ribosomal E-site during protein biosynthesis (By similarity). Stimulates the eEF1A-dependent binding of aminoacyl-tRNA to the ribosomal A-site, which has reduced affinity for tRNA as long as the E-site is occupied (By similarity). Assists translation termination by stimulating the release of nascent protein from the ribosome by release factors (By similarity).
  Evidence for the pathway: by similarity
Member: Elongation factor Ts, mitochondrial, gene TSF1, UniProt Q4P447
  Location: Mitochondrion matrix
  Function: Associates with the EF-Tu.GDP complex and induces the exchange of GDP to GTP. It remains bound to the aminoacyl-tRNA.EF-Tu.GTP complex up to the GTP hydrolysis stage on the ribosome. Participates in mitochondrial translation.
  Evidence for the pathway: by similarity

Pathway: polypeptide chain elongation (protein biosynthesis) in Mycosarcoma maydis (Corn smut fungus) (Ustilago maydis).
